# 3-oxohexanoyl-CoA
Type: small molecule
Organism: Homo sapiens
Identifier: CHEBI:27648

Curated causal relations that act on it:
1. HADH (Hydroxyacyl-coenzyme A dehydrogenase, mitochondrial) up-regulates the quantity of 3-oxohexanoyl-CoA (small molecule) by chemical modification.
  Evidence (PMID 16176262; Homo sapiens): 3-Hydroxyacyl-CoA dehydrogenase (HAD) functions in mitochondrial fatty acid beta-oxidation by catalyzing the oxidation of straight chain 3-hydroxyacyl-CoAs.
2. (S)-3-hydroxyhexanoyl-CoA (small molecule) up-regulates the quantity of 3-oxohexanoyl-CoA (small molecule) as its precursor.
  Evidence (PMID 16176262; Homo sapiens): 3-Hydroxyacyl-CoA dehydrogenase (HAD) functions in mitochondrial fatty acid beta-oxidation by catalyzing the oxidation of straight chain 3-hydroxyacyl-CoAs.
3. Trifunctional enzyme (complex: HADHA, HADHB) down-regulates the quantity of 3-oxohexanoyl-CoA (small molecule) by chemical modification.
  Evidence (PMID 29551309; Homo sapiens): The second step in the β-oxidation of fatty acids is the hydration of the trans-double bond to generate a 3-l-hydroxyacyl-coA ester, catalyzed by enoyl-coA hydratase. In the third step, 3-l-hydroxyacyl-coA dehydrogenase catalyzes the oxidation of the 3-l-hydroxyacyl-coA ester to a 3-ketoacyl-coA intermediate while NADH is generated from NAD+. The fourth and final step is the thiolytic cleavage of the chain by a ketothiolase, generating acetyl-coA and a fatty-acyl-coA two carbon atoms shorter. This shortened acyl-coA ester may start again the oxidation cycle. (Fig. 3) In humans, a single enzyme catalyzes the three last steps in the β-oxidation of long-chain fatty acids, the mitochondrial trifunctional protein (MTP) complex